1,2-dihydroxy-3-keto-5-methylthiopentene dioxygenase (ADI1, YMR009W, UniProt Q03677); also called Acireductone dioxygenase, ARD

Organism: Saccharomyces cerevisiae S288C
EC: 1.13.11.54, 1.13.11.53
Location: Cell membrane; Peripheral membrane protein; Cytoplasmic side. Nucleus
General function: Involved in metal ion binding
Specific function: Catalyzes the formation of formate and 2-keto-4- methylthiobutyrate (KMTB) from 1,2-dihydroxy-3-keto-5- methylthiopentene (DHK-MTPene)

Pathways
Methionine metabolism and salvage (PW002384)

Reactions
1,2-Dihydroxy-3-keto-5-methylthiopentene + oxygen => 4-Methylthio-2-oxobutanoate + hydron + Formic acid

Metabolites
1,2-Dihydroxy-3-keto-5-methylthiopentene; Formic acid; 4-Methylthio-2-oxobutanoate; hydron; oxygen

Gene Ontology
Function: binding; ion binding; cation binding; metal ion binding; catalytic activity; oxidoreductase activity; dioxygenase activity
Process: metabolic process; oxidation reduction; cellular metabolic process; cellular amino acid and derivative metabolic process; cellular amino acid metabolic process; cellular amino acid biosynthetic process; amino acid salvage; L-methionine salvage from methylthioadenosine

References
PMID 9169872, PMID 17322287, PMID 14562095, PMID 15938715, PMID 15967792